MNXR163400: Ni-sirohydrochlorin a,c-diamide reductive cyclo-ligase (ADP-forming)

Reaction: dihydrocorphinate (MNXM1101291) + 3 Reduced acceptor (MNXM1102419) + ATP (MNXM3) + H2O (WATER) = ADP (MNXM40333) + 15,17(3)-seco-F430-17(3)-acid (MNXM7345) + 3 Acceptor (MNXM8975) + phosphate (MNXM9)
Not balanced or not checked.
Compounds:
- dihydrocorphinate (MNXM1101291; seedM:cpd24796), C42H40N6NiO14, charge -6, SMILES C[C@@]1(CC(N)=O)C2=CC3=C(CC(=O)[O-])C(CCC(=O)[O-])=C4C=C5C(CCC(=O)[O-])=C(CC(=O)[O-])C6=C[C+]7[C@@H](CCC(=O)[O-])[C@](C)(CC(N)=O)C8=CC(=[N+]2[Ni-2](N56)(N43)N87)[C@H]1CCC(=O)[O-]
- Reduced acceptor (MNXM1102419; keggC:C00030)
- ATP (MNXM3; chebi:30616), C10H12N5O13P3, charge -4, SMILES NC1=NC=NC2=C1N=CN2[C@@H]1O[C@H](COP(=O)([O-])OP(=O)([O-])OP(=O)([O-])[O-])[C@@H](O)[C@H]1O
- H2O (WATER; mnx:WATER), H2O, charge 0, SMILES [H]O[H]
- ADP (MNXM40333; chebi:456216), C10H12N5O10P2, charge -3, SMILES NC1=NC=NC2=C1N=CN2[C@@H]1O[C@H](COP(=O)([O-])OP(=O)([O-])[O-])[C@@H](O)[C@H]1O
- 15,17(3)-seco-F430-17(3)-acid (MNXM7345; chebi:136888), C42H47N6NiO14, charge -5, SMILES C[C@@]12CC(=O)N[C@@]13C[C@H]1[C@@H](CCC(=O)[O-])[C@](C)(CC(N)=O)C4=[N+]1[Ni-2]15N6C(=CC7=[N+]1[C@H](C4)[C@@H](CC(=O)[O-])[C@@H]7CCC(=O)[O-])[C@@H](CCC(=O)[O-])[C@H](CC(=O)[O-])C6=CC(=[N+]35)[C@H]2CCC(=O)[O-]
- Acceptor (MNXM8975; keggC:C00028)
- phosphate (MNXM9; chebi:43474), HO4P, charge -2, SMILES [H]OP(=O)([O-])[O-]
EC numbers: 6.3.3.7 (Ni-sirohydrochlorin a,c-diamide reductive cyclase)

The same reaction in each source database:
- KEGG R11628 (Ni-sirohydrochlorin a,c-diamide reductive cyclo-ligase (ADP-forming)): ATP + Nickel-sirohydrochlorin a,c-diamide + 3 Reduced acceptor + H2O <=> ADP + Orthophosphate + 15,17(3)-Seco-F430-17(3)-acid + 3 Acceptor
